MNXR194437: reaction in the MetaNetX namespace

Reaction: hexanoyl-CoA (MNXM1103616) + ethanol (MNXM1108092) = ethyl hexanoate (MNXM52763) + CoA (MNXM727276)
Mass and charge balanced.
Compounds:
- hexanoyl-CoA (MNXM1103616; chebi:62620), C27H42N7O17P3S, charge -4, SMILES CCCCCC(=O)SCCNC(=O)CCNC(=O)[C@H](O)C(C)(C)COP(=O)([O-])OP(=O)([O-])OC[C@H]1O[C@@H](N2C=NC3=C2N=CN=C3N)[C@H](O)[C@@H]1OP(=O)([O-])[O-]
- ethanol (MNXM1108092; chebi:16236), C2H6O, charge 0, SMILES CCO
- ethyl hexanoate (MNXM52763; chebi:86055), C8H16O2, charge 0, SMILES CCCCCC(=O)OCC
- CoA (MNXM727276; chebi:57287), C21H32N7O16P3S, charge -4, SMILES CC(C)(COP(=O)([O-])OP(=O)([O-])OC[C@H]1O[C@@H](N2C=NC3=C2N=CN=C3N)[C@H](O)[C@@H]1OP(=O)([O-])[O-])[C@@H](O)C(=O)NCCC(=O)NCCS
EC numbers: 2.3.1

The same reaction in each source database:
- MetaCyc RXN3O-9873: ethanol + hexanoyl-CoA => ethyl caproate + coenzyme A
- Rhea 65452: hexanoyl-CoA + ethanol = ethyl hexanoate + CoA
